1,4-dihydroxy-2-naphthoate biosynthesis in Corynebacterium diphtheriae (strain ATCC 700971 / NCTC 13129 / Biotype gravis)

Class: Quinol/quinone metabolism

Sub-pathway: 1,4-dihydroxy-2-naphthoate from chorismate
Step 2 of 7: 2-succinyl-5-enolpyruvyl-6-hydroxy-3-cyclohexene-1-carboxylate synthase, gene menD (DIP0423), UniProt Q6NJH8, EC 2.2.1.9
  isochorismate + 2-oxoglutarate + H(+) = 5-enolpyruvoyl-6-hydroxy-2-succinyl-cyclohex-3-ene-1-carboxylate + CO2 [RHEA:25593]
  Cofactors: Mg(2+), Mn(2+), thiamine diphosphate
  Function: Catalyzes the thiamine diphosphate-dependent decarboxylation of 2-oxoglutarate and the subsequent addition of the resulting succinic semialdehyde-thiamine pyrophosphate anion to isochorismate to yield 2-succinyl-5-enolpyruvyl-6-hydroxy-3-cyclohexene-1-carboxylate (SEPHCHC).
  Evidence for the pathway: by sequence model
